EC 2.3.2.7: aspartyltransferase (BRENDA)
Reaction: L-asparagine + hydroxylamine = NH3 + beta-L-aspartylhydroxamate
Class: Transferases > Acyltransferases > Aminoacyltransferases
Synonyms: aspartotransferase, BAT, BAT-GGT, beta-aspartyl transferase, beta-aspartyl-gamma-glutamyltransferase, beta-aspartyltransferase

Protein in Mycobacterium tuberculosis: H37Ra, strain number 7417 [Jayaram 1969]
Natural substrates and products in Mycobacterium tuberculosis: L-asparagine + hydroxylamine -> NH3 + beta-L-aspartohydroxamic acid (involved in initial step of asparagine metabolism) [Jayaram 1969]
Substrates and products in Mycobacterium tuberculosis: asparagine + hydroxylamine -> NH3 + beta-aspartohydroxamic acid (strict specificity, L- and D-enantiomer equally effective, no substrate: L-glutamine) [Jayaram 1969]
Metals and ions in Mycobacterium tuberculosis: no metal ion requirement [Jayaram 1969]
Activators (+) in Mycobacterium tuberculosis: Isonicotinic acid hydrazide (activation) [Jayaram 1969]; L-cystine (20 mM, slight activation) [Jayaram 1969]
Inhibitors (-) in Mycobacterium tuberculosis: Co2+ [Jayaram 1969]; Cu2+ [Jayaram 1969]; L-aspartate (20 mM, 30% inhibition) [Jayaram 1969]; L-cysteine (5 mM, 50% inhibition) [Jayaram 1969]; no inhibition by NaN3, isonicotinic acid hydrazide, L-homoserine, L-glutamic acid, terminal amino acids of aspartic acid pathway, i.e. lysine, threonine, methionine and isoleucine, up to 20 mM [Jayaram 1969]; PCMB (reversible by GSH, 2-mercaptoethanol or 2,3-dimercaptopropanol, not L-cysteine) [Jayaram 1969]; streptomycin (5 mM, 50% inhibition) [Jayaram 1969]
KM in Mycobacterium tuberculosis: 7.14 mM for L-asparagine [Jayaram 1969]; 19.3 mM for hydroxylamine [Jayaram 1969]
Specific activity in Mycobacterium tuberculosis: 0.0245 µmol/min/mg [Jayaram 1969]
pH optimum in Mycobacterium tuberculosis: 9 [Jayaram 1969]
pH range in Mycobacterium tuberculosis: 8.5-9.4 (about half-maximal activity at pH 8.5 and 9.4) [Jayaram 1969]
Temperature optimum in Mycobacterium tuberculosis: 50 °C [Jayaram 1969]
Temperature range in Mycobacterium tuberculosis: 40-60 °C (40°C: about 50% of maximal activity, 60°C: about 80% of maximal activity) [Jayaram 1969]
Thermal stability in Mycobacterium tuberculosis: 6 h, 23% loss of activity [Jayaram 1969]; 28 °C (6 h, stable) [Jayaram 1969]; 37 °C (6 h, about 8% loss of activity) [Jayaram 1969]; 60 °C (10 min, about 45% loss of activity) [Jayaram 1969]; 65 °C (10 min, about 66% loss of activity) [Jayaram 1969]; 70 °C (t1/2: 1 min, about 55% loss of activity after 2 min) [Jayaram 1969]
Stability in Mycobacterium tuberculosis: dialysis against 0.05 M Tris buffer, pH 7.0, 75% loss of activity [Jayaram 1969]

Protein in Pseudomonas syringae: pv. phaseolicola 1448A [Prihanto 2015]
Natural substrates and products in Pseudomonas syringae: L-asparagine + hydroxylamine -> NH3 + beta-L-aspartylhydroxamate [Prihanto 2015]
Substrates and products in Pseudomonas syringae: L-asparagine + hydroxylamine -> NH3 + beta-L-aspartylhydroxamate (301% activity compared to gamma-glutamyl-4-nitroanilide, hydroxylamine is the only substrate acceptor) [Prihanto 2015]; no activity with glycylglycine, ethylamine, and methylamine [Prihanto 2015]
Inhibitors (-) in Pseudomonas syringae: dithiothreitol (slight inhibition at 5 mM) [Prihanto 2015]; EDTA (slight inhibition at 5 mM) [Prihanto 2015]
pH optimum in Pseudomonas syringae: 9 [Prihanto 2015]
pH range in Pseudomonas syringae: 6-11 (more than 40% activity between pH 6.0 and 11.0) [Prihanto 2015]
Temperature optimum in Pseudomonas syringae: 50 °C [Prihanto 2015]
Temperature range in Pseudomonas syringae: 30-60 °C (more than 40% activity between 30 and 60°C) [Prihanto 2015]
pH stability in Pseudomonas syringae: 5-11 (after 10 min incubation at pH 5.0, 6.0, 7.0, 8.0, 9.0, 10.0, and 11.0, the enzyme shows 30, 20, 55, 100, 95, 80, and 60% residual activity, respectively) [Prihanto 2015]
Thermal stability in Pseudomonas syringae: 30-70 °C (after 10 min incubation at 30, 50, 50, 60 and 70°C, the enzyme shows 100, 95, 90, 85, and 60% residual activity, respectively) [Prihanto 2015]
Purification in Pseudomonas syringae: DEAE-Cellufine column chromatography, butyl Toyopearl column chromatography, and Hitrap CM column chromatography [Prihanto 2015]
Names used in Pseudomonas syringae: BAT [Prihanto 2015]; BAT-GGT (bifunctional enzyme) [Prihanto 2015]; beta-aspartyl-gamma-glutamyltransferase (bifunctional enzyme) [Prihanto 2015]; beta-aspartyltransferase [Prihanto 2015]

References:
[Jayaram 1969] Jayaram, H.N.; Ramakrishnan, T.; Vaidyanathan, C.S. Aspartotransferase from Mycobacterium tuberculosis H37Ra (1969), Indian J. Biochem., 6, 106-110.
[Prihanto 2015] Prihanto, A.A.; Nonomura, Y.; Takagi, K.; Naohara, R.; Umekawa, M.; Wakayama, M. Novel properties of gamma-glutamyltransferase from Pseudomonas syringae with beta-aspartyltransferase activity (2015), Biotechnol. Lett., 37, 2255-2263.